MNXR179400: RXN-1063

Reaction: (9Z)-octadecenoate + O2 + 2 NADPH = 18-hydroxy-(9Z)-octadecenoate + 2 NADP(+)
Not balanced or not checked.
Compounds:
- (9Z)-octadecenoate (MNXM1364393; chebi:30823), C18H33O2, charge -1, SMILES CCCCCCCC/C=C\CCCCCCCC(=O)[O-]
- O2 (MNXM735438; chebi:15379), O2, charge 0, SMILES O=O
- NADPH (MNXM738702; chebi:57783), C21H26N7O17P3, charge -4, SMILES NC(=O)C1=CN([C@@H]2O[C@H](COP(=O)([O-])OP(=O)([O-])OC[C@H]3O[C@@H](N4C=NC5=C4N=CN=C5N)[C@H](OP(=O)([O-])[O-])[C@@H]3O)[C@@H](O)[C@H]2O)C=CC1
- 18-hydroxy-(9Z)-octadecenoate (MNXM5428; chebi:78424), C18H33O3, charge -1, SMILES O=C([O-])CCCCCCC/C=C\CCCCCCCCO
- NADP(+) (MNXM5; chebi:58349), C21H25N7O17P3, charge -3, SMILES NC(=O)C1=CC=C[N+]([C@@H]2O[C@H](COP(=O)([O-])OP(=O)([O-])OC[C@H]3O[C@@H](N4C=NC5=C4N=CN=C5N)[C@H](OP(=O)([O-])[O-])[C@@H]3O)[C@@H](O)[C@H]2O)=C1

The same reaction in each source database:
- ModelSEED rxn30771 (RXN-1063; reac_626): 2 NADPH + O2 + Oleate = 2 NADP + 18-Hydroxyoleate
